MNXR114761: reaction in the MetaNetX namespace

Reaction: dTDP-4-oxo-alpha-D-xylose = dTDP-3-methyl-4-oxo-alpha-D-ribopyranose
Not balanced or not checked.
Compounds:
- dTDP-4-oxo-alpha-D-xylose (MNXM163798; keggC:C21351), C15H22N2O15P2, charge 0, SMILES CC1=CN([C@H]2C[C@H](O)[C@@H](COP(=O)(O)OP(=O)(O)O[C@H]3OCC(=O)[C@H](O)[C@H]3O)O2)C(=O)NC1=O
- dTDP-3-methyl-4-oxo-alpha-D-ribopyranose (MNXM164742; keggC:C21362), C16H24N2O15P2, charge 0, SMILES CC1=CN([C@H]2C[C@H](O)[C@@H](COP(=O)(O)OP(=O)(O)O[C@H]3OCC(=O)[C@@](C)(O)[C@H]3O)O2)C(=O)NC1=O
EC numbers: 2.1.1.-

The same reaction in each source database:
- KEGG R11466: dTDP-4-oxo-alpha-D-xylose <=> dTDP-3-methyl-4-oxo-alpha-D-ribopyranose
